GTF3A: pathway-derived functional interactions
Reactome functional interaction network. Organism: Homo sapiens.

- GTF3A is acted on by [activation, same complex, shared input] KAT2B, NCOA3.
- GTF3A is acted on by [activation] CARM1, CREBBP, DKFZP761C0417, ESR1, MEF2C, NCOA2, RXRA.
- GTF3A is functionally linked, without direction, to [same complex, same reaction] ACTB.
- GTF3A is functionally linked, without direction, to [same complex, shared input] ARID1A, ATF2, BDP1, BRF1, CRCP, GTF3C1, GTF3C2, GTF3C3, GTF3C4, GTF3C5, GTF3C6, IRF-1, IRF2, IRF3, IRF7, JUN, POLR1C, POLR1D, POLR2E, POLR2F, POLR2H, POLR2K, POLR2L, POLR3A, POLR3B, POLR3C, POLR3D, POLR3E, POLR3F, POLR3G, POLR3GL, POLR3H, POLR3K, RELA, SMARCC2, TBP.
- GTF3A is functionally linked, without direction, to [same complex] GTF2A1, GTF2B, NR3C1, POLR2.
- GTF3A is functionally linked, without direction, to [same reaction] STAT6.